hERG channel blockade
Key event 2099, AOP-Wiki

Level of organisation: Molecular
Downstream events: Inhibition of rapid delayed rectifying potassium current

Part of:
- hERG channel blockade leading to sudden cardiac death (AOP 433, as molecular initiating event)